EC 1.7.1.9: nitroquinoline-N-oxide reductase

Other names: 4-nitroquinoline 1-oxide reductase; 4NQO reductase; NAD(P)H:4-nitroquinoline-N-oxide oxidoreductase
Class: Oxidoreductases (EC 1.-.-.-) > Acting on other nitrogenous compounds as donors (EC 1.7.-.-) > With NAD(+) or NADP(+) as acceptor (EC 1.7.1.-)
Reaction catalysed:
- 4-(hydroxyamino)quinoline N-oxide + 2 NADP(+) + H2O = 4-nitroquinoline N-oxide + 2 NADPH + 2 H(+)
- 4-(hydroxyamino)quinoline N-oxide + 2 NAD(+) + H2O = 4-nitroquinoline N-oxide + 2 NADH + 2 H(+)
Rhea reactions: 4-(hydroxyamino)quinoline N-oxide + 2 NADP(+) + H2O = 4-nitroquinoline N-oxide + 2 NADPH + 2 H(+) (RHEA:22476); 4-(hydroxyamino)quinoline N-oxide + 2 NAD(+) + H2O = 4-nitroquinoline N-oxide + 2 NADH + 2 H(+) (RHEA:22480)
Comments:
- Formerly EC 1.6.6.10.
Cofactors recorded on its proteins: FMN (1)

Swiss-Prot proteins (1 in 1 organisms):
- Saccharomyces cerevisiae (strain ATCC 204508 / S288c) (Baker's yeast): FRM2 (P37261)
